(S)-limonene 7-monooxygenase
Rhea reaction RHEA:23432

Enzyme classification: EC 1.14.14.52, (S)-limonene 7-monooxygenase
Equation: (4S)-limonene + reduced [NADPH--hemoprotein reductase] + O2 = (4S)-perillyl alcohol + oxidized [NADPH--hemoprotein reductase] + H2O + H(+)
Participants:
- (4S)-limonene: CHEBI:15383; formula C10H16, charge 0; SMILES C=C(C)[C@@H]1CC=C(C)CC1
- reduced [NADPH--hemoprotein reductase]: GENERIC:11964; reactive part FMNH2 (CHEBI:57618)
- O2 [dioxygen]: CHEBI:15379; formula O2, charge 0; SMILES O=O
- (4S)-perillyl alcohol [(S)-(−)-perillyl alcohol]: CHEBI:10782; formula C10H16O, charge 0; SMILES C=C(C)[C@@H]1CC=C(CO)CC1
- oxidized [NADPH--hemoprotein reductase]: GENERIC:11965; reactive part FMN (CHEBI:58210)
- H2O [water]: CHEBI:15377; formula H2O, charge 0; SMILES O
- H(+) [hydron]: CHEBI:15378; formula H, charge 1; SMILES [H+]
Reaction SMILES (left to right): [H][C@@]1(C(=C)C)CC=C(C)CC1.CC1=C(C)C=C2C(=C1)NC1=C(NC(=O)NC1=O)N2C[C@H](O)[C@H](O)[C@H](O)COP(=O)([O-])[O-].O=O>>C=C(C)[C@@H]1CC=C(CO)CC1.CC1=C(C)C=C2C(=C1)/N=C1/C(=O)[N-]C(=O)N=C1N2C[C@H](O)[C@H](O)[C@H](O)COP(=O)([O-])[O-].[H]O[H].[H+]
Status: approved, chemically balanced.
Gene Ontology function: GO:0018676 (S)-limonene 7-monooxygenase activity
Cross-references: MetaCyc --LIMONENE-7-MONOOXYGENASE-RXN; KEGG R02470

Enzymes curated in Swiss-Prot (3 proteins, 2 organisms):
- Geobacillus stearothermophilus (Bacillus stearothermophilus): Limonene hydroxylase (O85057; experimental; PMID:10849845)
- Homo sapiens (Human): CYP2C9, Cytochrome P450 2C9 (P11712; experimental; PMID:11950794); CYP2C19, Cytochrome P450 2C19 (P33261; experimental; PMID:11950794)

Literature: PMID:2297225
